# FCER1
Type: complex
Organism: Homo sapiens
Identifier: SIGNOR-C200
Members: MS4A2, FCER1G/FCER1G, FCER1A

Curated causal relations that act on it:
- FCER1A (High affinity immunoglobulin epsilon receptor subunit alpha) is a component of FCER1 (complex).
  Evidence (PMID 16470226; Homo sapiens, mast cell): FcepsilonRI is a tetrameric receptor that comprises an alpha-chain, which is responsible for binding IgE, as well as a beta-chain and a disulphide-linked gamma-chain homo dimer, which are responsible for initiating signalling.
- FCER1G/FCER1G (complex: FCER1G) is a component of FCER1 (complex).
  Evidence (PMID 16470226; Homo sapiens, mast cell): FcepsilonRI is a tetrameric receptor that comprises an alpha-chain, which is responsible for binding IgE, as well as a beta-chain and a disulphide-linked gamma-chain homo dimer, which are responsible for initiating signalling.
- MS4A2 (High affinity immunoglobulin epsilon receptor subunit beta) is a component of FCER1 (complex).
  Evidence (PMID 16470226; Homo sapiens, mast cell): FcepsilonRI is a tetrameric receptor that comprises an alpha-chain, which is responsible for binding IgE, as well as a beta-chain and a disulphide-linked gamma-chain homo dimer, which are responsible for initiating signalling.